Reaction: 3'-Phosphoadenylyl sulfate + Castasterone <-> Adenosine 3',5'-bisphosphate + Castasterone 22-O-sulfate (SABIO-RK)
MetaNetX Reaction: MNXR173001

Arabidopsis thaliana: Sulfotransferases (EC 2.8.2).
  3'-Phosphoadenylyl sulfate + Castasterone => Adenosine 3',5'-bisphosphate + Castasterone 22-O-sulfate; rate law Michaelis-Menten; recombinant; pH 7.5, 25 °C; Km(Castasterone) 1.4e-05 M, concentration(Castasterone) 2.8e-06 to 9.8e-05 M, concentration(unknown compound) 0.1 mg/ml, Vmax 3e-09 katal g^-1, concentration(3'-Phosphoadenylyl sulfate) 5e-06 M, Vmax/Km(Castasterone) 0.0002 katal M^-1 g^-1